14-methylpentadecanoate (cpd48069) in ModelSEED biochemistry

formula C16H31O2, charge -1, mass 255.42; SMILES CC(C)CCCCCCCCCCCCC(=O)[O-]; InChIKey ZONJATNKKGGVSU-UHFFFAOYSA-M

MetaCyc CPD-23515

Formed in:
- H2O + a 14-methylpentadecanoyl-[acp] <=> H+ + ACP + 14-methylpentadecanoate (rxn57954)
Consumed in:
- 14-methylpentadecanoate + SEP-384 <=> H2O + Septacidin (rxn59882)